MNXR172613: polypeptide N-acetylgalactosaminyltransferase

Reaction: N-Acetyl-alpha-D-galactosaminyl-polypeptide (MNXM1100045) + UDP (MNXM1102128) = UDP-N-acetyl-alpha-D-galactosamine (MNXM1100046) + tripeptide (MNXM733318)
Not balanced or not checked.
Compounds:
- N-Acetyl-alpha-D-galactosaminyl-polypeptide (MNXM1100045; sabiorkM:30672)
- UDP (MNXM1102128; chebi:58223), C9H11N2O12P2, charge -3, SMILES O=C1C=CN([C@@H]2O[C@H](COP(=O)([O-])OP(=O)([O-])[O-])[C@@H](O)[C@H]2O)C(=O)N1
- UDP-N-acetyl-alpha-D-galactosamine (MNXM1100046; sabiorkM:30673)
- tripeptide (MNXM733318; chebi:47923), C6H8N3O4*3, charge 0, SMILES [*]C(N)C(=O)NC([*])C(=O)NC([*])C(=O)O
EC numbers: 2.4.1.41 (polypeptide N-acetylgalactosaminyltransferase)

The same reaction in each source database:
- SABIO-RK 14789: Polypeptide + UDP-N-acetyl-alpha-D-galactosamine = UDP + N-Acetyl-alpha-D-galactosaminyl-polypeptide
